Target of rapamycin complex 2 subunit AVO1 (AVO1, YOL078W, UniProt Q08236)

Organism: Saccharomyces cerevisiae S288C
Location: Cell membrane; Peripheral membrane protein; Cytoplasmic side. Vacuole membrane; Peripheral membrane protein; Cytoplasmic side
General function: Involved in phosphatidylinositol-4,5-bisphosphate binding
Specific function: Component of TORC2, which regulates cell cycle-dependent polarization of the actin-cytoskeleton and cell wall integrity. TORC2 controls polarity of the actin cytoskeleton, which is required for orienting the secretory pathway toward discrete growth sites, via the RHO1/PKC1/MAPK cell integrity pathway